Olfr923 (MGI:MGI:3030757)
Organism: Mus musculus
Type: Gene Ontology causal activity model

Annotated activities:
- Or8b56 acts causally upstream of or within sensory perception of smell [PMID 14611657]
- Or8b56 acts causally upstream of or within G protein-coupled receptor signaling pathway [PMID 14611657]
- Or8b56 has olfactory receptor activity [PMID 14611657]
Other statements:
- Or8b56 (located in membrane) [PMID 14611657]